A biosynthetic gene cluster
Organism: Streptomyces novoguineensis (NCBI taxon 2586640)
Biosynthetic class: PKS
Locus: MH534949.1
Annotation: completeness unknown, quality questionable.

Genes, in cluster order
- amc19 (QCX41933.1; 396 aa, - strand): Amc19. predicted role: transport
- amc0 (QCX41934.1; 574 aa, + strand): Amc0. predicted role: regulatory
- amcA (QCX41935.1; 260 aa, - strand): AmcA. predicted role: biosynthetic, additional; domain order PKS_KR
- amc20 (QCX41936.1; 321 aa, - strand): Amc20
- amc1 (QCX41937.1; 353 aa, - strand): Amc1. predicted role: biosynthetic, additional
- amc2 (QCX41938.1; 334 aa, - strand): Amc2. domain order Aminotran_4
- amc3a (QCX41939.1; 259 aa, + strand): Amc3a. predicted role: biosynthetic, additional; domains DXP_synthase_N
- amc3b (QCX41940.1; 325 aa, + strand): Amc3b. predicted role: biosynthetic, additional
- amc4 (QCX41941.1; 418 aa, + strand): Amc4
- amc5 (QCX41942.1; 310 aa, + strand): Amc5. predicted role: biosynthetic, additional; domains APH
- amc6 (QCX41943.1; 496 aa, + strand): Amc6. predicted role: biosynthetic, additional; domains DAO
- amc7 (QCX41944.1; 788 aa, + strand): Amc7. predicted role: biosynthetic; amp-binding domain accepting 2-ketoglutaric acid (Structure-based inference [PMID 3115026]); domain order AMP-binding - PCP
- amc8 (QCX41945.1; 1001 aa, + strand): Amc8. predicted role: biosynthetic; domain order PKS_KS(Hybrid-KS) - PKS_AT - PCP
- amc9 (QCX41946.1; 280 aa, + strand): Amc9. predicted role: biosynthetic, additional
- amc10 (QCX41947.1; 87 aa, + strand): Amc10. predicted role: biosynthetic, additional; domain order PP-binding
- amc11 (QCX41948.1; 376 aa, + strand): Amc11. predicted role: biosynthetic, additional; domains Acyl-CoA_dh_N, Acyl-CoA_dh_M, Acyl-CoA_dh_1
- amc12 (QCX41949.1; 360 aa, + strand): Amc12. predicted role: biosynthetic, additional
- amc13 (QCX41950.1; 207 aa, + strand): Amc13. predicted role: biosynthetic, additional
- amc14 (QCX41951.1; 244 aa, + strand): Amc14. predicted role: biosynthetic, additional; domain order PKS_KR
- amc15 (QCX41952.1; 203 aa, + strand): Amc15
- amc16 (QCX41953.1; 270 aa, - strand): Amc16. predicted role: regulatory
- amc17 (QCX41954.1; 136 aa, + strand): Amc17
- amc18 (QCX41955.1; 416 aa, + strand): Amc18. predicted role: biosynthetic, additional
- amcB (QCX41956.1; 88 aa, + strand): AmcB. predicted role: biosynthetic, additional; domain order PP-binding
- amcC (QCX41957.1; 457 aa, + strand): AmcC. predicted role: biosynthetic, additional; domain order Aminotran_3
- amcD (QCX41958.1; 155 aa, + strand): AmcD
- amcE (QCX41959.1; 167 aa, + strand): AmcE. predicted role: biosynthetic, additional
- amcF (QCX41960.1; 396 aa, + strand): AmcF. predicted role: biosynthetic, additional; domain order PKS_KS(Iterative-KS)
- amcG (QCX41961.1; 184 aa, + strand): AmcG
- amcH (QCX41962.1; 460 aa, + strand): AmcH. predicted role: biosynthetic, additional; amp-binding domain accepting succinic semialdehyde (Structure-based inference [PMID 3115026]); domain order AMP-binding

References: doi:10.1021/jacs.9b03021, PMID 30990701, PMID 3115026

This cluster makes amipurimycin (MIBiG BGC0001957).

Compounds
- amipurimycin: C20H29N7O8, 495.2078 Da; SMILES C1CC(C(C1)N)C(=O)NC(C2CC(C(C(O2)N3C=NC4=CN=C(N=C43)N)O)(C(CO)O)O)C(=O)O; bioactivity: antifungal; database ids pubchem:162956